Pathway: 1,4-dihydroxy-2-naphthoate biosynthesis
Organism: Prochlorococcus marinus (strain MIT 9303)

Class: Quinol/quinone metabolism

Sub-pathway: 1,4-dihydroxy-2-naphthoate from chorismate
Step 2 of 7: 2-succinyl-5-enolpyruvyl-6-hydroxy-3-cyclohexene-1-carboxylate synthase, gene menD (P9303_18801), UniProt A2CAW2, EC 2.2.1.9
  isochorismate + 2-oxoglutarate + H(+) = 5-enolpyruvoyl-6-hydroxy-2-succinyl-cyclohex-3-ene-1-carboxylate + CO2 [RHEA:25593]
  Cofactors: Mg(2+), Mn(2+), thiamine diphosphate
  Evidence for the pathway: by sequence model
Step 7 of 7: 1,4-dihydroxy-2-naphthoyl-CoA hydrolase, gene P9303_27301, UniProt A2CDA0, EC 3.1.2.28
  1,4-dihydroxy-2-naphthoyl-CoA + H2O = 1,4-dihydroxy-2-naphthoate + CoA + H(+) [RHEA:26309]
  Function: Catalyzes the hydrolysis of 1,4-dihydroxy-2-naphthoyl-CoA (DHNA-CoA) to 1,4-dihydroxy-2-naphthoate (DHNA), a reaction involved in phylloquinone (vitamin K1) biosynthesis.
  Evidence for the pathway: by sequence model
